ACY3 (Homo sapiens): relations recorded in Recon X
These relations were computed from reaction records, so a cited paper may support only one of the underlying steps.

ACY3 catalyses a step that follows the step catalysed by ABCA1 [PMID 8252036, 10837925, 14770309, 14770310]; ACOT12 [PMID 6109001, 8252036, 10837925, 16951743, 16951744]; ACY1 [PMID 2006156, 8252036, 9518469, 10837925]; ALDH1A1 [PMID 8252036, 10837925, 12616643]; ALDH1A2 [PMID 8252036, 10837925, 12616643]; ALDH1A3 [PMID 8252036, 10837925, 12616643]; ALDH3A1 [PMID 8252036, 10837925, 12616643]; ALDH3A2 [PMID 8252036, 10837925, 12616643]; ALDH3B1 [PMID 8252036, 10837925, 12616643]; ALDH3B2 [PMID 8252036, 10837925, 12616643]; ALDH7A1 [PMID 8252036, 10837925, 12616643]; ALDH9A1 [PMID 8252036, 10837925, 12616643]; AMDHD2 [PMID 8252036, 10837925]; ASNS [PMID 2564390, 2886907, 8252036, 10837925]; CLYBL [PMID 8252036, 10837925, 11741334]; HACD1 [PMID 8252036, 8602861, 8661012, 10395894, 10721716, 10837925 and 1 more]; HACD2 [PMID 8252036, 8602861, 8661012, 10395894, 10721716, 10837925 and 1 more]; PAFAH1B1 [PMID 7669037, 8028668, 8252036, 8955149, 10837925]; PAFAH1B2 [PMID 7669037, 8028668, 8252036, 8955149, 10837925]; PAFAH1B3 [PMID 7669037, 8028668, 8252036, 8955149, 10837925]; PAFAH2 [PMID 7669037, 8028668, 8252036, 8955149, 10837925]; PIGL [PMID 8252036, 10085243, 10837925, 14742432]; SLC1A5 [PMID 8252036, 10837925, 14530974]; SLC38A1 [PMID 8252036, 10747860, 10837925, 10891391, 10930503, 11325958 and 2 more]; SLC38A2 [PMID 8252036, 10747860, 10837925, 10891391, 10930503, 11325958 and 2 more].
ACY3 catalyses a step that follows the step catalysed by SLC38A3 [PMID 8252036, 10823827, 10837925, 12845534]; SLC38A4 [PMID 8252036, 10747860, 10837925, 10891391, 10930503, 11325958 and 2 more]; SLC38A5 [PMID 8252036, 10823827, 10837925, 12845534]; SLC3A2 [PMID 200, 8252036, 10574970, 10837925, 18195088]; SLC6A14 [PMID 8252036, 10747860, 10837925, 10891391, 10930503, 11325958 and 3 more]; SLC7A5 [PMID 8252036, 10837925, 14770309, 14770310]; SLC7A6 [PMID 8252036, 10837925, 14770309, 14770310]; SLC7A8 [PMID 200, 8252036, 10574970, 10837925, 18195088]; SLC7A9 [PMID 8252036, 10837925, 12739169].
ACY3 catalyses a step that precedes the step catalysed by AACS [PMID 8252036, 10837925, 10843999, 12623130]; ABCA1 [PMID 8252036, 10837925, 14770309, 14770310]; ACSS2 [PMID 8252036, 10837925, 10843999, 12623130]; ACY1 [PMID 8252036, 9518469, 10837925]; ADSS2 [PMID 1592113, 2004783, 8252036]; ASNS [PMID 2564390, 2886907, 8252036]; CAD [PMID 19472, 2565865, 8252036, 8619816]; GAD1 [PMID 8252036]; GOT1 [PMID 2225456, 6930651, 7460273, 8252036]; PAICS [PMID 2253271, 8252036]; SLC1A5 [PMID 8252036, 10837925, 14530974]; SLC25A12 [PMID 8252036, 14598172]; SLC25A13 [PMID 8252036, 14598172]; SLC38A3 [PMID 8252036, 10823827, 10837925, 12845534]; SLC38A5 [PMID 8252036, 10823827, 10837925, 12845534]; SLC7A5 [PMID 8252036, 10837925, 14770309, 14770310]; SLC7A6 [PMID 8252036, 10837925, 14770309, 14770310]; SLC7A9 [PMID 8252036, 10837925, 12739169].
ACY3 controls consumption of L-asparagine [PMID 8252036, 10837925]; N-acetyl-L-aspartate(2-) [PMID 8252036]; acetate [PMID 8252036, 10837925].
ACY3 controls production of L-asparagine [PMID 8252036, 10837925]; L-aspartate(1-) [PMID 8252036]; acetate [PMID 8252036, 10837925].